A pathway in Canis familiaris.

Steps of the pathway (the order is not curated; it follows the arrows of the diagram):
1. e- leads to Ubiquinone
2. Ubiquinone leads to Cytochrome C
3. H⁺ leads to H⁺ (catalysed by (COX6B1 (LOC102156642), COX6C, MT-CO2, COX5A, MT-CO1, COX7A2L, COX6A1, COX7A1, COX4I1, COX7A3, COX7A2, COX7B, COX5B, COX3, COX8A, COX6A2, COX7C))
4. H⁺ leads to H⁺ + ATP
5. H⁺ leads to H⁺ (catalysed by (UQCR10, UQCR, UQCRFS1, UQCRC2, UQCRH, UQCRQ, UQCRB, UQCRC1, MT-CYB))
6. H⁺ leads to H⁺
7. H⁺ leads to H⁺ (catalysed by (NDUFB6 (LOC100684565), NDUFC1, NDUFA8, NDUFA3, NDUFV2, NDUFA6, NDUFB9, NDUFS6, NDUFA2, ND4L, NDUFS5, NDUFS7, NDUFS4, NDUFB1, NDUFA9, NDUFB3, NDUFB4, ND6, MT-ND2, NDUFAB1, ND5, NDUFA12, NDUFB7, NDUFA1, NDUFB5, NDUFS3, MT-ND1, NDUFV1, NDUFS1, NDUFA7, ND4, NDUFC2, NDUFB2, NDUFS2, NDUFB10, NDUFA4 (LOC100688724), NDUFA5, NDUFV3, NDUFA10, MT-ND3, NDUFS8, NDUFB8))
8. O₂ leads to H₂O (also taking part, side not shown in the drawing: Cytochrome C; catalysed by (COX6B1 (LOC102156642), COX6C, MT-CO2, COX5A, MT-CO1, COX7A2L, COX6A1, COX7A1, COX4I1, COX7A3, COX7A2, COX7B, COX5B, COX3, COX8A, COX6A2, COX7C))
9. [TCA Cycle] leads to NADH (dashed line)
10. NADH leads to NAD+ + e- (catalysed by (NDUFB6 (LOC100684565), NDUFC1, NDUFA8, NDUFA3, NDUFV2, NDUFA6, NDUFB9, NDUFS6, NDUFA2, ND4L, NDUFS5, NDUFS7, NDUFS4, NDUFB1, NDUFA9, NDUFB3, NDUFB4, ND6, MT-ND2, NDUFAB1, ND5, NDUFA12, NDUFB7, NDUFA1, NDUFB5, NDUFS3, MT-ND1, NDUFV1, NDUFS1, NDUFA7, ND4, NDUFC2, NDUFB2, NDUFS2, NDUFB10, NDUFA4 (LOC100688724), NDUFA5, NDUFV3, NDUFA10, MT-ND3, NDUFS8, NDUFB8))
11. Succinate leads to e-
12. FAD + e- leads to FADH2
13. FADH2 leads to FAD + e- (catalysed by (SDHB, SDHA, SDHD, SDHC))

Also drawn, without a connecting line: (SLC25A14, SLC25A27, UCP3, UCP2, UCP1); (SLC25A5, SLC25A6, SLC25A4); (COX15, COX11, SCO1, SURF1, COX17)

Gene products (102): ATP5A1, LOC100684565, ATP5I, SLC25A5, COX15, LOC102156642, UQCR10, COX6C, ATP5J2, ATP5O, ATP5G2, NDUFC1, ATP5B, NDUFA8, UQCR, NDUFA3, SLC25A14, NDUFV2, NDUFA6, MT-CO2, NDUFB9, NDUFS6, UQCRFS1, NDUFA2, ND4L, MT-ATP8, NDUFS5, COX5A, UQCRC2, COX11, ATP5J, SDHB, MT-CO1, COX7A2L, NDUFS7, COX6A1, SLC25A27, NDUFS4, COX7A1, COX4I1, SLC25A6, ATP5L, NDUFB1, UCP3, UQCRH, NDUFA9, NDUFB3, ATP5MC1, NDUFB4, COX7A2, ND6, DMAC2L, SDHA, MT-ND2, NDUFAB1, COX7B, UQCRQ, SLC25A4, UQCRB, ND5, NDUFA12, SCO1, SDHD, ATP5IF1, NDUFB7, NDUFA1, UQCRC1, NDUFB5, COX5B, MT-ATP6, COX3, NDUFS3, COX8A, MT-ND1, NDUFV1, SDHC, ATP5G3, COX6A2, SURF1, NDUFS1, NDUFA7, ND4, ATP5H, NDUFC2, NDUFB2, NDUFS2, COX7C, ATP5F1D, NDUFB10, COX17, LOC100688724, NDUFA5, LOC100688796, ATP5C1, NDUFV3, NDUFA10, UCP2, MT-ND3, NDUFS8, NDUFB8, MT-CYB, UCP1

Small molecules: O₂ (HMDB0001377), H⁺ (CHEBI:15378), ATP (KEGG Compound C00002), Succinate (KEGG Compound C00042), e- (KEGG Compound C05359), FADH2 (KEGG Compound C01352), FAD (KEGG Compound C00016), NAD+ (KEGG Compound C00003), H₂O (HMDB0002111), Cytochrome C (KEGG Compound C00524), NADH (KEGG Compound C00004), Ubiquinone (HMDB0002012)

Pathway name: Electron transport chain
Canis familiaris pathway, WikiPathways WP1119
This pathway was inferred from Homo sapiens pathway WP111 (r95118)] with a 92.0% conversion rate.
Classified as: electron transport chain pathway

An electron transport chain(ETC) couples a chemical reaction between an electron donor (such as NADH) and an electron acceptor (such as O₂) to the transfer of H⁺ ions across a membrane, through a set of mediating biochemical reactions. These H⁺ ions are used to produce adenosine triphosphate (ATP), the main energy intermediate in living organisms, as they move back across the membrane. 
In mitochondria, it is the conversion of oxygen to water, NADH to NAD+ and succinate to fumarate that drives the transfer of H⁺ ions.
Source: Wikipedia

Linked pathways: TCA Cycle
Diagram labels: Complex I; Complex III; Complex IV; Complex II; Complex V ATP Synthase; NADH-Ubiquinone Oxidoreductase; Ubiquinol-Cytochrome C Reductase; Succinate-Ubiquinone Oxidoreductase; Cytochrome C Oxidase; Uncoupling Protein; C subunit; Assembly; binds ATP Synthase beta